MNXR117514: Trm1 (ambiguous)

Reaction: S-adenosyl-L-homocysteine + an N2-dimethylguanine26/N2-methylguanine27 + H(+) = an N2 dimethylguanine26/guanine27 in tRNA + S-adenosyl-L-methionine
Mass and charge balanced.
Compounds:
- S-adenosyl-L-homocysteine (MNXM1102167; chebi:57856), C14H20N6O5S, charge 0, SMILES NC1=NC=NC2=C1N=CN2[C@@H]1O[C@H](CSCC[C@H]([NH3+])C(=O)[O-])[C@@H](O)[C@H]1O
- an N2-dimethylguanine26/N2-methylguanine27 (MNXM13176; metacycM:tRNA-Containing-N2-Dimetgua-26-MeGua27), C23H28N10O18P3*2, charge -3, SMILES [*]OP(=O)([O-])OC[C@H]1O[C@@H](N2C=NC3=C2N=C(N(C)C)NC3=O)[C@H](O)[C@@H]1OP(=O)([O-])OC[C@H]1O[C@@H](N2C=NC3=C2N=C(NC)NC3=O)[C@H](O)[C@@H]1OP(=O)([O-])O[*]
- H(+) (MNXM1; mnx:PROTON), H, charge 1, SMILES [H+]
- an N2 dimethylguanine26/guanine27 in tRNA (MNXM13177; metacycM:tRNA-Containing-N2-Dimethylgua-26-Gua27), C22H26N10O18P3*2, charge -3, SMILES [*]OP(=O)([O-])OC[C@H]1O[C@@H](N2C=NC3=C2N=C(N(C)C)NC3=O)[C@H](O)[C@@H]1OP(=O)([O-])OC[C@H]1O[C@@H](N2C=NC3=C2N=C(N)NC3=O)[C@H](O)[C@@H]1OP(=O)([O-])O[*]
- S-adenosyl-L-methionine (MNXM1363767; chebi:59789), C15H23N6O5S, charge 1, SMILES C[S+](CC[C@H]([NH3+])C(=O)[O-])C[C@H]1O[C@@H](N2C=NC3=C2N=CN=C3N)[C@H](O)[C@@H]1O
EC numbers: 2.1.1.215 (tRNA (guanine(26)-N(2)/guanine(27)-N(2))-dimethyltransferase)

The same reaction in each source database:
- MetaCyc RXN-12380: S-adenosyl-L-methionine + an N2 dimethylguanine26/guanine27 in tRNA => an N2-dimethylguanine26/N2-methylguanine27 + S-adenosyl-L-homocysteine + H+
- ModelSEED rxn22838 (Trm1 (ambiguous); RXN-12380.c; S-adenosyl-L-methionine:tRNA (guanine26-N2/guanine27-N2)-dimethyltransferase; Trm1[tRNA (m2(2)G26) methyltransferase]; tRNA (N2,N2-guanine)-dimethyltransferase; tRNA (guanine26-N2/guanine27-N2)-dimethyltransferase; tRNA (m2(2G26) methyltransferase): S-Adenosyl-L-methionine + tRNA-Containing-N2-Dimethylgua-26-Gua27 = S-Adenosyl-homocysteine + H+ + tRNA-Containing-N2-Dimetgua-26-MeGua27
